Organism: Homo sapiens
Source: CORUM
Purification: fluorescence technology
Reference: PMID 20962273

Subunits (1):
- KCNQ1 (potassium voltage-gated channel subfamily Q member 1): Potassium voltage-gated channel subfamily KQT member 1; 4 copies

Complex: KCNQ1 homotetramer
KCNQ1, one of the potassium ion channel family members, displays a multifunctional role and is important for various cellular processes/functions, for example cell volume homeostasis, electrical signaling in cardiac myocytes, glucose homeostasis, and gastric acid secretion (PMID: 31825788).
Synonyms: Kv7.1 homotetramer
Functions: voltage-gated potassium channel activity; voltage-gated potassium channel complex; potassium ion transmembrane transport
Drugs: In mesenteric arterial myocytes, in which Kv7 currents were insensitive to 2 mM 4-AP (fampridine) (PMID: 18272810).
